Altered expression of CDC42 signaling pathway components in cortical layer 3 pyramidal cells in schizophrenia
Altered expression of CDC42 signaling pathway components in cortical layer 3 pyramidal cells in schizophrenia. Dibyadeep Datta, et al. Biol Psychiatry. ;78(11):775-785. PMC4600637, F1

(A) CDC42 signaling pathways that regulate the contribution of F-actin to dendritic spine structure. The activity of CDC42 is inhibited by ARHGDIA, a guanine nucleotide dissociation inhibitor that suppresses intrinsic GTPase activity. CDC42-CDC42EP pathway: Activated CDC42 inhibits CDC42 effector proteins (CDC42EP), which dissociate the complex of septin filaments consolidated by SEPT7 in the spine neck. This opening of the septin barrier permits an influx of molecules from the parent dendrite that facilitate F-actin mediated growth of spines in response to excitatory inputs. CDC42-PAK-LIMK pathway: CDC42 activates p21-activated serine/threonine protein kinases (PAK), which in turn activate LIM domain-containing serine/threonine protein kinases (LIMK). Activation of this cascade inhibits the cofilin family of actin depolymerizing proteins that regulate the turnover of F-actin required for structural stability of spines. Arrows indicate activation and blunted lines indicate inhibition of each target. (B) Subjects with schizophrenia exhibit up- or down-regulation for multiple components of the CDC42-CDC42EP and CDC42-PAK-LIMK pathways in DLPFC deep layer 3 pyramidal cells. Solid short arrows next to transcript indicates reported evidence in this paper; open short arrows indicate previously reported evidence (, ). (C) Predicted functional consequences in schizophrenia of altered CDC42 signaling pathways in DLPFC deep layer 3 pyramidal neurons. Higher levels of ARHGDIA would directly inhibit the activation of CDC42 holding it in an inactive GDP-bound state. CDC42-CDC42EP pathway: The effect of higher levels of ARHGDIA would be amplified by the combination of lower levels of CDC42 and higher levels of CDC42EPs, impairing the transient opening of the septin barrier in spine necks in response to excitatory inputs, and thereby suppressing the influx of molecules into the spine head required for spine growth and maintenance (). CDC42-PAK-LIMK pathway: The combination of higher levels of ARHGDIA mRNA, lower levels of CDC42 mRNAs and lower levels of PAK mRNAs (Given the much higher expression levels of PAK1 than PAK3, the down-regulation of PAK1 and PAK2 is predicted to have the dominant effect.) would all converge to increase phosphorylation (inactivation) of cofilin family proteins and suppress actin depolymerization, resulting in F-actin destabilization and spine loss. The up-regulated levels of LIMK1/2 and PAK3 may represent compensatory, but inadequate, responses to mitigate the negative impact on F-actin dynamics of the upstream molecular pathology in this pathway.

Candidate Homo sapiens genes, from OCR of the figure and alias matching: ARHGDIA, CDC42, CDC42EP3, CDC42EP4, PAK1, PAK2, PAK3, LIMK1, LIMK2
Candidate Mus musculus genes, from OCR of the figure and alias matching: Arhgdia, Cdc42, Cdc42ep3, Cdc42ep4, Pak1, Pak2, Pak3, Limk1, Limk2
